UDP-alpha-D-galactofuranose + Glycolipid 3 <=> UDP + Glycolipid 4
KEGG reaction R12079

## Equation
UDP-alpha-D-galactofuranose + Glycolipid 3 <=> UDP + Glycolipid 4

## Pathways
- Arabinogalactan biosynthesis - Mycobacterium (map00572)
- Metabolic pathways (map01100)

## Modules
- Galactofuranan biosynthesis, decaprenyl phosphate + UDP-GlcNAc (+ dTDP-Rha/UDP-Galf) => GL-5 (M00888)

## Enzymes
- rhamnopyranosyl-N-acetylglucosaminyl-diphospho-decaprenol beta-1,4/1,5-galactofuranosyltransferase (EC 2.4.1.287)

## Orthologs
- rhamnopyranosyl-N-acetylglucosaminyl-diphospho-decaprenol beta-1,3/1,4-galactofuranosyltransferase (glft1, K16649)
